PRC1-AS1 (Homo sapiens): relations recorded in Comparative Toxicogenomics Database

PRC1-AS1 is affected by all-trans-retinoic acid [PMID 33167477]; cadmium atom [PMID 35301059].